Organism: Homo sapiens
Source: UniProt tissue, tissue

Members (20):
1. ACKR1, BAGE, CLDN7, CSMD1, CSMD2, CSMD3, FN3KRP, GAGE8, GGT7, KCNMA1, MAGEC2, MIA3, PTTG1, RAD50, SEPTIN11, SHC3, SNTB2, TCF20, TOR2A, WWP1

Category: Except